Part of the sterol biosynthetic pathway in Leishmania mexicana showing the possible site of action of amiodarone
Amiodarone Destabilizes Intracellular Ca2+ Homeostasis and Biosynthesis of Sterols in Leishmania mexicana . Xenón Serrano-Martín, et al. Antimicrob Agents Chemother. 2009 Apr;53(4):1403-1410. PMC2663059, F8

Part of the sterol biosynthetic pathway in Leishmania mexicana showing the possible site of action of amiodarone. Acetyl-CoA, acetyl coenzyme A; HMG-CoA, 3-hydroxy-3-methylglutaryl coenzyme A.
